Category: Undifferentiated carcinoma of ovary
Organism: Homo sapiens
Source: DisGeNet, disease

Members (2):
1. ALPK2, EPHB1